Automatic matches of the figure's words to Homo sapiens gene names (unchecked): HGF, IL6, SOS1, IRF6, PIK3CA, PIK3CB, PIK3CD, PIK3CG, PIK3R3, PIK3R4, PIK3R5, PIK3R6, PIK3R1, PIK3R2, AKT1, AKT2, AKT3, GSK3B, NFKB1, RELA, RELB, REL, NFKB2, CREB1, CREB3, CREB5, CREB3L1, CREB3L2, CREB3L3, CREB3L4, CREM, ATF1, ATF2, CREBBP, EIF4E, OPN1LW, PAG1, PCBP4, IL10

Caption: The canonical signaling pathway of LPS-TLR engagement leads to NFκB dependent pro-inflammatory cytokine production through the interaction of CBP with NFκB. However, TLR signaling has also been shown to weakly activate alternative signaling through PI3K, resulting in phosphorylation and inactivation of GSK3β, subsequent sequestration of CBP from NFκB to phospho-CREB, and resultant anti-inflammatory (IL-10) production. Our results show that the presence of HGF enhances the IL-10 pathway. We postulate that in order to resolve inflammation, the generation of IL-6 by LPS-TLR signaling leads to the production of HGF, ultimately leading to the inhibition of inflammation. Hence, we propose HGF acts as an internal rheostat for resolving acute phase inflammatory responses.
Paper: Hepatocyte Growth Factor Modulates Interleukin-6 Production in Bone Marrow Derived Macrophages: Implications for Inflammatory Mediated Diseases. Gina M. Coudriet, et al. PLoS One. 2010;5(11):e15384. PMC2970559, F7
Pathway figure: Hepatocyte Growth Factor Modulates Interleukin-6 Production in Bone Marrow Derived Macrophages: Implications for Inflammatory Mediated Diseases
